mecp2 (ZFIN:ZDB-GENE-030131-7190)
GO-CAM causal activity model. Organism: Danio rerio.

Annotated activities:
- mecp2 has DNA-binding transcription factor activity [direct assay: PMID 26733807]
- mecp2 acts causally upstream of or within sensory perception of touch [genetic interaction: PMID 26733807]
- mecp2 acts causally upstream of or within axonogenesis involved in innervation [mutant phenotype: PMID 26733807]
- mecp2 acts causally upstream of or within inflammatory response [mutant phenotype: PMID 28993314]
- mecp2 acts causally upstream of or within neuromuscular junction development [mutant phenotype: PMID 28371371]
- mecp2 acts causally upstream of or within regulation of neuron differentiation [genetic interaction: PMID 25948585]
- mecp2 acts causally upstream of or within presynapse assembly [genetic interaction: PMID 28371371]
- mecp2 acts causally upstream of or within axon development [mutant phenotype: PMID 28371371]
- mecp2 acts causally upstream of or within locomotory behavior [mutant phenotype: PMID 23874272]